Relations of Homo sapiens BIRC7 in Comparative Toxicogenomics Database, through Pathway Commons
This database curates links between chemicals and genes. Its gene-to-gene pairs are inferred by rule, often only because both genes are linked to the same chemical, so the cited papers may not show a direct effect.

BIRC7 has its state changed by ABCC1 [PMID 12018890, 23052202, 26598702]; AQP9 [PMID 15336539, 16968895, 19100828, 23563754, 25953102, 26598702]; CSF3 [PMID 22940758, 26598702]; SLC2A1 [PMID 17064664, 26598702].
BIRC7 is affected by 17beta-estradiol [PMID 23373633, 36460128]; Arsenic Trioxide [PMID 21867610, 26598702, 27430728]; FR900359 [PMID 37730182]; Resveratrol [PMID 25550561]; S-(1,2-dichlorovinyl)-L-cysteine [PMID 35811015]; aflatoxin B1 [PMID 28458013]; benzo[a]pyrene [PMID 27901495]; bisphenol A [PMID 31601247]; bortezomib [PMID 21867610]; crocidolite asbestos [PMID 17331233]; curcumin [PMID 15911101, 27430728]; cyclosporin A [PMID 25562108]; doxorubicin [PMID 17521628]; lipopolysaccharide [PMID 35811015]; polychlorobiphenyl [PMID 21334430]; silicon dioxide [PMID 25895662]; testosterone [PMID 33359661]; tris(2-butoxyethyl) phosphate [PMID 29024780]; valproic acid [PMID 29154799].